Relations of Homo sapiens PFKFB4 in Recon X, through Pathway Commons
The pairs below are inferred automatically from reactions and complexes. Any citations are for those, not for the pair itself.

PFKFB4 catalyses a step that follows the step catalysed by ACSS1 [PMID 7061426, 7150652, 8717435, 16906315]; ACSS2 [PMID 7061426, 7150652, 8717435, 16906315]; ACSS3 [PMID 7061426, 7150652, 8717435, 16906315]; FBP2 [PMID 2837207, 3052289, 7574501, 8830046, 9382095, 9464277 and 3 more]; GNPDA1 [PMID 2837207, 3052289, 7574501, 8830046, 9438414, 9464277 and 5 more]; GNPDA2 [PMID 2837207, 3052289, 7574501, 8830046, 9438414, 9464277 and 5 more]; GPI [PMID 819039, 2241164, 8530082, 8830046, 19064002]; HK1; HK2; HK3; HKDC1; MPI [PMID 8830046]; TALDO1 [PMID 2837207, 3052289, 7574501, 8300619, 8830046, 9464277 and 4 more]; TKT [PMID 2837207, 3052289, 7574501, 8419340, 8830046, 9357955 and 3 more]; TKTL2 [PMID 8830046].
PFKFB4 catalyses a step that precedes the step catalysed by ALDH5A1 [PMID 4276999, 11945275]; GFPT1 [PMID 1460020, 8830046, 10198162, 11842094]; GFPT2 [PMID 1460020, 8830046, 10198162, 11842094]; GPI [PMID 819039, 2241164, 8530082, 8830046, 19064002]; KIAA0319 [PMID 4276999, 11945275]; MPI [PMID 8830046]; PFKL [PMID 8830046, 22923583]; PFKM [PMID 4241008, 8830046]; PFKP [PMID 4241008, 8830046]; TALDO1; TKT; TKTL2.
PFKFB4 controls consumption of D-fructose 6-phosphate(2-); beta-D-fructofuranose 2,6-bisphosphate(4-) [PMID 8830046].
PFKFB4 controls production of D-fructose 6-phosphate(2-); beta-D-fructofuranose 2,6-bisphosphate(4-) [PMID 8830046].